One subsystem of iEC1356_Bl21DE3, a genome-scale metabolic model of Escherichia coli BL21(DE3): 22 reactions and 33 genes.
The model file names no subsystems; reactions are grouped by the subsystem or pathway that their identifiers have in BiGG, VMH, KEGG or MetaCyc, so a group may be only a fragment of its pathway.

- D-Glycerate 2-phosphate <-> H2O + Phosphoenolpyruvate in the cytosol. Enolase (EC 4.2.1.11), encoded by ECD_RS13685. Rhea 10166, 10165; KEGG R00658; MetaNetX MNXR97932.
- ADP + H+ + Phosphoenolpyruvate -> ATP + Pyruvate in the cytosol. Pyruvate kinase (EC 2.7.1.40), encoded by ECD_RS09605 or ECD_RS08635. Rhea 18160, 18159; KEGG R00200; MetaNetX MNXR103371.
- CoA + NAD+ + Pyruvate -> Acetyl-CoA + CO2 + NADH in the cytosol. Pyruvate dehydrogenase (EC 1.8.1.4, 1.2.1.51, 1.2.4.1, 2.3.1.12), encoded by ECD_RS00595 and aceF and ECD_RS00605. Rhea 28043, 28045; KEGG R00209; MetaNetX MNXR102425.
- ATP + H2O + Pyruvate -> AMP + 2 H+ + Phosphoenolpyruvate + Phosphate in the cytosol. Phosphoenolpyruvate synthase (EC 2.7.9.2), encoded by ECD_RS08770. Rhea 11364, 11367; KEGG R00199; MetaNetX MNXR103140.
- D-Glucose 1-phosphate + H2O -> D-Glucose + Phosphate in the periplasm. Glucose-1-phosphatase (EC 3.1.3.10), encoded by ECD_RS05335. Rhea 19933, 19936; KEGG R00304; MetaNetX MNXR99844.
- D-Glycerate 2-phosphate <-> 3-Phospho-D-glycerate in the cytosol. Phosphoglycerate mutase (EC 5.4.2.1, 5.4.2.11, 5.4.2.12), encoded by ECD_RS18140 or ECD_RS22555 or gpmA. Rhea 15902, 15903; KEGG R01518; MetaNetX MNXR102547.
- 3-Phospho-D-glycerate + ATP <-> 3-Phospho-D-glyceroyl phosphate + ADP in the cytosol. Phosphoglycerate kinase (EC 2.7.2.3), encoded by ECD_RS14410. Rhea 14801, 14804; KEGG R01512; MetaNetX MNXR102538.
- Glyceraldehyde 3-phosphate + NAD+ + Phosphate <-> 3-Phospho-D-glyceroyl phosphate + H+ + NADH in the cytosol. Glyceraldehyde-3-phosphate dehydrogenase (EC 1.2.1.12, 1.2.1.59), encoded by ECD_RS09175. Rhea 10303, 10300; KEGG R01061; MetaNetX MNXR100040.
- D-Fructose 1,6-bisphosphate <-> Dihydroxyacetone phosphate + Glyceraldehyde 3-phosphate in the cytosol. Fructose-bisphosphate aldolase (EC 4.1.2.13), encoded by ECD_RS10525 or ECD_RS09145 or ECD_RS14405. Rhea 14729, 14732; KEGG R01068; MetaNetX MNXR99459.
- Dihydroxyacetone phosphate <-> Glyceraldehyde 3-phosphate in the cytosol. Triose-phosphate isomerase (EC 5.3.1.1), encoded by ECD_RS19945. Rhea 18587, 18588; KEGG R01015; MetaNetX MNXR104918.
- D-Fructose 6-phosphate <-> Dihydroxyacetone + Glyceraldehyde 3-phosphate in the cytosol. Fructose 6-phosphate aldolase (EC 4.1.2), encoded by ECD_RS04265 or ECD_RS20095. Rhea 28002, 28003; MetaNetX MNXR99075.
- D-Fructose 1,6-bisphosphate + H2O -> D-Fructose 6-phosphate + Phosphate in the cytosol. Fructose-bisphosphatase (EC 3.1.3.11), encoded by ECD_RS19975 or ECD_RS21590 or ECD_RS14430. Rhea 11067, 11065; MetaNetX MNXR99465.
- ATP + D-Fructose 6-phosphate -> ADP + D-Fructose 1,6-bisphosphate + H+ in the cytosol. Phosphofructokinase (EC 2.7.1.11), encoded by ECD_RS19925 or ECD_RS08880. Rhea 16111, 16109; MetaNetX MNXR102507.
- D-Glucose 6-phosphate <-> D-Fructose 6-phosphate in the cytosol. Glucose-6-phosphate isomerase (EC 5.3.1.9), encoded by ECD_RS20490. MetaNetX MNXR102535.
- D-Glucose 6-phosphate + H2O -> D-Glucose + Phosphate in the cytosol. Glucose-6-phosphate phosphatase (EC 3.1.3.9, 3.1.3.58), encoded by ECD_RS04250. Rhea 16691, 16689; KEGG R00303; MetaNetX MNXR99912.
- ATP + D-Glucose -> ADP + D-Glucose 6-phosphate + H+ in the cytosol. Hexokinase (D-glucose:ATP) (EC 2.7.1.1, 2.7.1.2), encoded by ECD_RS11915. Rhea 17827, 17828; KEGG R00299; MetaNetX MNXR100612.
- Glycogen -> Branching glycogen in the cytosol. 1,4-alpha-glucan branching enzyme (glycogen -> bglycogen) (EC 2.4.1.18), encoded by ECD_RS17135. MetaNetX MNXR100155.
- Branching glycogen + Phosphate -> D-Glucose 1-phosphate in the cytosol. Glycogen phosphorylase (EC 2.4.1.1), encoded by ECD_RS17055 or ECD_RS17115. MetaNetX MNXR100215.
- ATP + D-Glucose 1-phosphate + H+ -> ADPglucose + Diphosphate in the cytosol. Glucose-1-phosphate adenylyltransferase (EC 2.7.7.27), encoded by ECD_RS17125. Rhea 12122, 12121; KEGG R00948; MetaNetX MNXR100243.
- ADPglucose -> ADP + Glycogen + H+ in the cytosol. Glycogen synthase (ADPGlc) (EC 2.4.1.21), encoded by ECD_RS17120. MetaNetX MNXR100223.
- Glycogen + Phosphate -> D-Glucose 1-phosphate in the cytosol. Glycogen phosphorylase, encoded by ECD_RS17115 or ECD_RS17055. MetaNetX MNXR100214.
- Branching glycogen -> Glycogen in the cytosol. Glycogen debranching enzyme (bglycogen -> glycogen) (EC 2.4.1.18), encoded by ECD_RS17130. MetaNetX MNXR100155.

Genes: ECD_RS13685, ECD_RS10525, ECD_RS09145, ECD_RS14405, ECD_RS19975, ECD_RS21590, ECD_RS14430, ECD_RS04265, ECD_RS20095, ECD_RS04250, ECD_RS05335, ECD_RS09175, ECD_RS11915, ECD_RS17135, ECD_RS17115, ECD_RS17055, ECD_RS17130, ECD_RS17120, ECD_RS17125, ECD_RS18140, ECD_RS22555, gpmA, ECD_RS00595, aceF, ECD_RS00605, ECD_RS19925, ECD_RS08880, ECD_RS20490, ECD_RS14410, ECD_RS08770, ECD_RS09605, ECD_RS08635, ECD_RS19945

Subsystem: Glycolysis / Gluconeogenesis